Organism: Homo sapiens
Category: Metabolite Pathway / Metabolic

Summary:
Celecoxib, a non-steroidal anti-inflammatory drug (NSAID), is a selective inhibitor of cyclooxygenase-2 (COX-2), also known as prostaglandin G/H synthase 2. Like other NSAIDs, celecoxib exerts its effects by inhibiting the synthesis of prostaglandins involved in pain, fever and inflammation. COX-2 catalyzes the conversion of arachidonic acid to prostaglandin G2 (PGE2) and PGE2 to prostaglandin H2 (PGH2). In the COX-2 catalyzed pathway, PGH2 is the precusor of prostaglandin E2 (PGE2) and I2 (PGI2). PGE2 induces pain, fever, erythema and edema. Celecoxib antagonizes COX-2 by binding to the upper portion of the active site, preventing its substrate, arachidonic acid, from entering the active site. Similar to other COX-2 inhibitors, such as rofecoxib and valdecoxib, celecoxib appears to exploit slight differences in the size of the COX-1 and -2 binding pockets to gain selectivity. COX-1 contains isoleucines at positions 434 and 523, whereas COX-2 has slightly smaller valines occupying these positions. Studies support the notion that the extra methylene on the isoleucine side chains in COX-1 adds enough bulk to proclude celecoxib from binding. Celecoxib is approximately ten times more selective for COX-2 than COX-1. Celecoxib is used mainly to treat rheumatoid arthritis and osteoarthritis which require something more potent than aspirin. The analgesic, antipyretic and anti-inflammatory effects of celecoxib occur as a result of decreased prostaglandin synthesis. The first part of this figure depicts the anti-inflammatory, analgesic and antipyretic pathway of celecoxib. The latter portion of this figure depicts celecoxib’s potential involvement in platelet aggregation. Prostaglandin synthesis varies across different tissue types. Platelets, which are anuclear cells derived from fragmentation of megakaryocytes, contain COX-1, but not COX-2. COX-1 activity in platelets is required for thromboxane A2 (TxA2)-mediated platelet aggregation. Platelet activation and coagulation do not normally occur in intact blood vessels. After blood vessel injury, platelets adhere to the subendothelial collagen at the site of injury. Activation of collagen receptors initiates phospholipase C (PLC)-mediated signaling cascades resulting in the release of intracellular calcium from the dense tubula system. The increase in intracellular calcium activates kinases required for morphological change, transition to the procoagulant surface, secretion of granular contents, activation of glycoproteins, and the activation of phospholipase A2 (PLA2). Activation of PLA2 results in the liberation of arachidonic acid, a precursor to prostaglandin synthesis, from membrane phospholipids. The accumulation of TxA2, ADP and thrombin mediates further platelet recruitment and signal amplification. TxA2 and ADP stimulate their respective G-protein coupled receptors, thomboxane A2 receptor and P2Y purinoreceptor 12, and inhibit the production of cAMP via adenylate cyclase inhibition. This counteracts the adenylate cyclase stimulatory effects of the platelet aggregation inhibitor, PGI2, produced by neighbouring endothelial cells. Platelet adhesion, cytoskeletal remodeling, granular secretion and signal amplification are independent processes that lead to the activation of the fibrinogen receptor. Fibrinogen receptor activation exposes fibrinogen binding sites and allows platelet cross-linking and aggregation to occur. Neighbouring endothelial cells found in blood vessels express both COX-1 and COX-2. COX-2 in endothelial cells mediates the synthesis of PGI2, an effective platelet aggregation inhibitor and vasodilator, while COX-1 mediates vasoconstriction and stimulates platelet aggregation. PGI2 produced by endothelial cells encounters platelets in the blood stream and binds to the G-protein coupled prostacyclin receptor. This causes G-protein mediated activation of adenylate cyclase, which catalyzes the conversion of adenosine triphosphate (ATP) to cyclic AMP (cAMP). Four cAMP molecules then bind to the regulatory subunits of the inactive cAMP-dependent protein kinase holoenzyme causing dissociation of the regulatory subunits and leaving two active catalytic subunit monomers. The active subunits of cAMP-dependent protein kinase catalyze the phosphorylation of a number of proteins. Phosphorylation of inositol 1,4,5-trisphosphate receptor type 1 on the endoplasmic reticulum (ER) inhibits the release of calcium from the ER. This in turn inhibits the calcium-dependent events, including PLA2 activation, involved in platelet activation and aggregation. Inhibition of PLA2 decreases intracellular TxA2 and inhibits the platelet aggregation pathway. cAMP-dependent kinase also phosphorylates the actin-associated protein, vasodilator-stimulated phosphoprotein. Phosphorylation inhibits protein activity, which includes cytoskeleton reorganization and platelet activation. Celecoxib preferentially inhibits COX-2 with little activity against COX-1. COX-2 inhibition in endothelial cells decreases the production of PGI2 and the ability of these cells to inhibit platelet aggregation and stimulate vasodilation. These effects are thought to be responsible for the adverse cardiovascular effects observed with other selective COX-2 inhibitors, such as rofecoxib, which has since been withdrawn from the market.

Steps:
1. Oxygen + NADPH + Celecoxib + Hydrogen Ion => Water + Hydroxycelecoxib + NADP; catalyst: Cytochrome P450 3A4 (CYP3A4), Cytochrome P450 2C9 (CYP2C9); in Endoplasmic Reticulum Membrane
2. Hydroxycelecoxib => Carboxycelecoxib; catalyst: Alcohol dehydrogenase 1B (ADH1B), Alcohol dehydrogenase 1A (ADH1A); EC 1.1.1.1
3. Uridine diphosphate glucuronic acid + Carboxycelecoxib => Celecoxib glucuronide + Uridine 5'-diphosphate; catalyst: UDP-glucuronosyltransferase 1-10 (UGT1A10); EC 2.4.1.17; in Endoplasmic Reticulum Membrane

Regulation:
Celecoxib inhibits (-) Cytochrome P450 2D6 (CYP2D6)
Celecoxib inhibits (-) Prostaglandin G/H synthase 2 (PTGS2)
Celecoxib inhibits (-) Prostaglandin G/H synthase 1 (PTGS1)

Proteins:
Cytochrome P450 2D6 (CYP2D6, P10635); Cytochrome P450 3A4 (CYP3A4, P08684); Alcohol dehydrogenase 1A (ADH1A, P07327); Alcohol dehydrogenase 1B (ADH1B, P00325); Cytochrome P450 2C9 (CYP2C9, P11712); UDP-glucuronosyltransferase 1-10 (UGT1A10, Q9HAW8); Prostaglandin G/H synthase 1 (PTGS1, P23219); Prostaglandin G/H synthase 2 (PTGS2, P35354)

Metabolites:
Carboxycelecoxib; Celecoxib; Celecoxib glucuronide; Hydrogen Ion; Hydroxycelecoxib; NADP; NADPH; Oxygen; Uridine 5'-diphosphate; Uridine diphosphate glucuronic acid; Water

References:
PMID 3013304, PMID 2935875, PMID 2920825

Pathway: Celecoxib metabolism Pathway (SMP0000644, PW000620)